ckb1
Schizosaccharomyces pombe, Gene Ontology annotations (PomBase)

Regulator gene: SPAC1851.03, CK2 family regulatory subunit Ckb1

Activated targets (1):
- cka1 (SPAC23C11.11), serine/threonine protein kinase Cka1: target of protein serine/threonine kinase activator activity, direct assay, during or as part of negative regulation of transcription by RNA polymerase II, PMID 25410910
